titanium dioxide (part 2 of 2)
Homo sapiens, Comparative Toxicogenomics Database, MeSH C009495

- 2-(4-morpholinyl)-8-phenyl-4H-1-benzopyran-4-one inhibits the reaction [titanium dioxide results in increased expression of RELA protein] (PMID 31068539)
- Acetylcysteine inhibits the reaction [titanium dioxide results in increased expression of RELA protein] (PMID 31068539)
- [dehydroxymethylepoxyquinomicin co-treated with titanium dioxide] results in decreased activity of RELA protein (PMID 30320338)
- U 0126 inhibits the reaction [titanium dioxide results in increased expression of RELA protein] (PMID 31068539)
- [Vitallium analog binds to titanium dioxide] which results in decreased expression of RFC4 mRNA (PMID 23825117)
- [Ferrosoferric Oxide binds to titanium dioxide] which results in increased expression of RRAS protein (PMID 30098274)
- Curcumin inhibits the reaction [titanium dioxide results in increased expression of SELE protein] (PMID 29244817)
- Curcumin inhibits the reaction [titanium dioxide results in increased expression of SELP protein] (PMID 29244817)
- [Silver Compounds binds to [Nitrogen binds to titanium dioxide]] which results in increased secretion of SERPINE1 protein (PMID 30711708)
- SOD2 results in decreased susceptibility to titanium dioxide (PMID 22973466)
- [Vitallium analog binds to titanium dioxide] which results in decreased expression of TK1 mRNA (PMID 23825117)
- [titanium dioxide co-treated with Silicon Dioxide] results in increased expression of TNF protein (PMID 19875681)
- [Vitallium analog binds to titanium dioxide] which results in decreased expression of TOP2A mRNA (PMID 23825117)
- [Ferrosoferric Oxide binds to titanium dioxide] which results in increased expression of TP53 protein (PMID 30098274)
- titanium dioxide inhibits the reaction [[lead nitrate results in increased abundance of Lead] which results in increased expression of TP53 mRNA] (PMID 30738203)
- [Vitallium analog binds to titanium dioxide] which results in decreased expression of TYMS mRNA (PMID 23825117)
- Curcumin inhibits the reaction [titanium dioxide results in increased expression of VCAM1 protein] (PMID 29244817)

Effects on cell and tissue processes:
- [Silver Compounds binds to [Nitrogen binds to titanium dioxide]] which results in decreased actin cytoskeleton organization, in Keratinocytes, Cell Line (PMID 30711708)
- [Silver Compounds binds to [Nitrogen binds to titanium dioxide]] which results in decreased actin cytoskeleton organization, in A549 Cells (PMID 30711708)
- [Silver Compounds binds to titanium dioxide] which results in decreased actin cytoskeleton organization, in Keratinocytes, Cell Line (PMID 30711708)
- [Silver Compounds binds to titanium dioxide] which results in decreased actin cytoskeleton organization, in A549 Cells (PMID 30711708)
- [Ferrosoferric Oxide binds to titanium dioxide] which results in increased activation of protein kinase B activity, in Hepatocytes, Cell Line, Tumor (PMID 30098274)
- titanium dioxide results in increased apoptotic process, in Lung, Cell Line, Tumor (PMID 23111874)
- titanium dioxide results in increased apoptotic process, in Blood Cells (PMID 27225715)
- [Ferrosoferric Oxide binds to titanium dioxide] which affects ATP metabolic process, in Hepatocytes, Cell Line, Tumor (PMID 30098274)
- [[Ferrosoferric Oxide binds to titanium dioxide] which affects ATP metabolic process] which results in decreased abundance of Adenosine Triphosphate, in Hepatocytes, Cell Line, Tumor (PMID 30098274)
- titanium dioxide affects ATP metabolic process, in Hepatocytes, Cell Line, Tumor (PMID 30098274)
- [titanium dioxide affects ATP metabolic process] which results in decreased abundance of Adenosine Triphosphate, in Hepatocytes, Cell Line, Tumor (PMID 30098274)
- titanium dioxide results in increased autophagosome assembly, in Bronchi, Epithelial Cells, Cell Line, Nuclear Envelope (PMID 27226226)
- titanium dioxide results in increased autophagosome assembly, in Trophoblasts, Cell Line (PMID 30273564)
- Curcumin inhibits the reaction [titanium dioxide results in increased cell-cell adhesion via plasma-membrane adhesion molecules], in Human Umbilical Vein Endothelial Cells, U937 Cells (PMID 29244817)
- titanium dioxide results in increased cell-cell adhesion via plasma-membrane adhesion molecules, in Human Umbilical Vein Endothelial Cells, U937 Cells (PMID 29244817)
- MIR34A mRNA promotes the reaction [titanium dioxide results in increased cell death], in Bronchi, Epithelial Cells, Cell Line (PMID 27226226)
- titanium dioxide results in increased cell death, in Bronchi, Epithelium, Cell Line (PMID 27060086)
- titanium dioxide results in increased cell death, in Epithelial Cells (PMID 19783790)
- titanium dioxide results in increased cell death, in Bronchi, Epithelial Cells, Cell Line (PMID 27226226)
- titanium dioxide results in increased cell death, in Bronchi, Cell Line (PMID 25224607)
- titanium dioxide results in increased cell death, in Amniotic Fluid, Cells, Cultured (PMID 24717318)
- titanium dioxide results in decreased cell growth, in Bronchi, Cell Line (PMID 25224607)
- titanium dioxide results in decreased cell growth, in Human Umbilical Vein Endothelial Cells (PMID 30626778)
- titanium dioxide results in increased cell population proliferation, in Amniotic Fluid, Cells, Cultured (PMID 24717318)
- titanium dioxide results in decreased cell-substrate adhesion, in Amniotic Fluid, Cells, Cultured (PMID 24717318)
- titanium dioxide results in decreased cellular metabolic process, in A549 Cells (PMID 33766574)
- titanium dioxide results in decreased cellular metabolic process, in HeLa Cells (PMID 33766574)
- titanium dioxide results in decreased cellular metabolic process, in Amniotic Fluid, Cells, Cultured (PMID 24717318)
- titanium dioxide results in decreased cellular metabolic process, in HaCaT Cells (PMID 39547316)
- titanium dioxide results in increased cellular response to DNA damage stimulus, in Fibroblasts, Cell Line (PMID 26028148)
- titanium dioxide results in increased cellular response to DNA damage stimulus, in A549 Cells (PMID 25224607)
- titanium dioxide results in increased cellular response to DNA damage stimulus, in Human Umbilical Vein Endothelial Cells (PMID 30626778)
- Vitamin E inhibits the reaction [titanium dioxide results in increased cellular response to DNA damage stimulus], in Human Umbilical Vein Endothelial Cells (PMID 30626778)
- titanium dioxide results in increased detection of oxidative stress, in Lung, Cell Line, Tumor (PMID 23111874)
- titanium dioxide results in increased detection of oxidative stress, in Trophoblasts, Cell Line (PMID 30273564)
- titanium dioxide affects endoplasmic reticulum organization, in HCT116 Cells, HT29 Cells, Colon, Cell Line (PMID 39461655)
- [titanium dioxide results in increased negative regulation of mitotic cell cycle] which results in decreased G0 to G1 transition, in Keratinocytes, Cell Line (PMID 30910687)
- [titanium dioxide results in increased negative regulation of mitotic cell cycle] which results in increased G2/M transition of mitotic cell cycle, in Keratinocytes, Cell Line (PMID 30910687)
- titanium dioxide inhibits the reaction [[lead nitrate results in increased abundance of Lead] which results in decreased glutathione biosynthetic process], in A549 Cells (PMID 30738203)
- titanium dioxide affects glutathione metabolic process, in A549 Cells (PMID 33766574)
- titanium dioxide affects glutathione metabolic process, in HeLa Cells (PMID 33766574)
- [titanium dioxide affects glutathione metabolic process] which affects the abundance of Glutathione, in A549 Cells (PMID 33766574)
- [titanium dioxide affects glutathione metabolic process] which affects the abundance of Glutathione, in HeLa Cells (PMID 33766574)
- titanium dioxide inhibits the reaction [[lead nitrate results in increased abundance of Lead] which results in decreased glutathione peroxidase activity], in A549 Cells (PMID 30738203)
- titanium dioxide inhibits the reaction [[lead nitrate results in increased abundance of Lead] which results in increased hydrogen peroxide biosynthetic process], in A549 Cells (PMID 30738203)
- titanium dioxide results in increased hydrogen peroxide biosynthetic process, in Epithelial Cells (PMID 19783790)
- titanium dioxide results in increased hydrogen peroxide biosynthetic process, in Lung, Cell Line, Tumor (PMID 19783790)
- titanium dioxide results in increased lead ion transport, in A549 Cells (PMID 30738203)
- titanium dioxide inhibits the reaction [[lead nitrate results in increased abundance of Lead] which results in increased lipid catabolic process], in A549 Cells (PMID 30738203)
- titanium dioxide results in increased lipid oxidation, in Hepatocytes, Cell Line, Tumor (PMID 30098274)
- [titanium dioxide results in increased lipid oxidation] which results in increased abundance of Malondialdehyde, in Hepatocytes, Cell Line, Tumor (PMID 30098274)
- [titanium dioxide affects MAPK cascade] which results in decreased expression of BCL2 protein, in Colon, Epithelial Cells, Cell Line (PMID 39213753)
- [titanium dioxide affects MAPK cascade] which results in increased expression of BAX protein, in Colon, Epithelial Cells, Cell Line (PMID 39213753)
- [titanium dioxide affects MAPK cascade] which results in increased expression of CDKN1A protein, in Colon, Epithelial Cells, Cell Line (PMID 39213753)
- [titanium dioxide affects MAPK cascade] which results in increased expression of TP53 protein, in Colon, Epithelial Cells, Cell Line (PMID 39213753)
- titanium dioxide results in decreased membrane organization, in HaCaT Cells, Cell Membrane (PMID 39547316)
- titanium dioxide results in decreased mitotic cell cycle process, in Amniotic Fluid, Cells, Cultured (PMID 24717318)
- titanium dioxide results in increased negative regulation of actin filament polymerization, in A549 Cells (PMID 32224134)
- titanium dioxide results in increased negative regulation of cell migration, in A549 Cells (PMID 32224134)
- titanium dioxide results in increased negative regulation of cell population proliferation, in Hepatocytes, Cell Line, Tumor (PMID 30098274)
- titanium dioxide results in increased negative regulation of cell population proliferation, in Human Umbilical Vein Endothelial Cells, Cells, Cultured (PMID 30126039)
- titanium dioxide results in increased negative regulation of cell population proliferation, in A549 Cells (PMID 32224134)
- titanium dioxide results in increased negative regulation of cell population proliferation, in Neural Stem Cells, Cell Line, Tumor (PMID 31927068)
- titanium dioxide results in increased negative regulation of cell population proliferation, in Colon, Epithelial Cells, Cell Line (PMID 39213753)
- titanium dioxide results in increased negative regulation of cell size, in A549 Cells (PMID 32224134)
- titanium dioxide results in increased negative regulation of cellular metabolic process, in Kidney Tubules, Proximal, Epithelial Cells, Cell Line, Transformed (PMID 34973136)
- titanium dioxide results in increased negative regulation of cytoskeleton organization, in A549 Cells (PMID 32224134)
- titanium dioxide results in increased negative regulation of I-kappaB kinase/NF-kappaB signaling, in Hepatocytes, Cell Line, Tumor (PMID 30098274)
- titanium dioxide results in increased negative regulation of microtubule polymerization, in A549 Cells (PMID 32224134)
- titanium dioxide results in increased negative regulation of mitochondrial membrane potential, in Neural Stem Cells, Cell Line, Tumor (PMID 31927068)
- titanium dioxide inhibits the reaction [[lead nitrate results in increased abundance of Lead] which results in increased negative regulation of mitotic cell cycle], in A549 Cells (PMID 30738203)
- titanium dioxide results in increased negative regulation of mitotic cell cycle, in Keratinocytes, Cell Line (PMID 30910687)
- titanium dioxide results in increased negative regulation of mitotic cell cycle, in Neural Stem Cells, Cell Line, Tumor (PMID 31927068)
- titanium dioxide results in decreased peptidase activity, in Trophoblasts, Cell Line, Lysosomes (PMID 30273564)
- titanium dioxide inhibits the reaction [[lead nitrate results in increased abundance of Lead] which results in decreased plasma membrane organization], in A549 Cells (PMID 30738203)
- [Ferrosoferric Oxide binds to titanium dioxide] which results in increased positive regulation of apoptotic process, in Hepatocytes, Cell Line, Tumor (PMID 30098274)
- [Silver Compounds binds to [Nitrogen binds to titanium dioxide]] which results in increased positive regulation of apoptotic process, in Keratinocytes, Cell Line (PMID 30711708)
- [Silver Compounds binds to [Nitrogen binds to titanium dioxide]] which results in increased positive regulation of apoptotic process, in A549 Cells (PMID 30711708)
- [Silver Compounds binds to titanium dioxide] which results in increased positive regulation of apoptotic process, in Keratinocytes, Cell Line (PMID 30711708)
- [Silver Compounds binds to titanium dioxide] which results in increased positive regulation of apoptotic process, in A549 Cells (PMID 30711708)
- titanium dioxide results in increased positive regulation of apoptotic process, in Hepatocytes, Cell Line, Tumor (PMID 30098274)
- titanium dioxide results in increased positive regulation of apoptotic process, in Human Umbilical Vein Endothelial Cells, Cells, Cultured (PMID 30126039)
- titanium dioxide results in increased positive regulation of apoptotic process, in Colon, Epithelial Cells, Cell Line (PMID 39213753)
- titanium dioxide results in increased positive regulation of autophagosome assembly, in Neural Stem Cells, Cell Line, Tumor (PMID 31927068)
- titanium dioxide results in increased positive regulation of cell death, in Neural Stem Cells, Cell Line, Tumor (PMID 31927068)
- Curcumin inhibits the reaction [titanium dioxide results in increased positive regulation of endothelial cell activation], in Human Umbilical Vein Endothelial Cells (PMID 29244817)
- titanium dioxide results in increased positive regulation of endothelial cell activation, in Human Umbilical Vein Endothelial Cells (PMID 29244817)
- Curcumin inhibits the reaction [titanium dioxide results in increased positive regulation of heterotypic cell-cell adhesion], in Human Umbilical Vein Endothelial Cells, U937 Cells (PMID 29244817)
- titanium dioxide results in increased positive regulation of heterotypic cell-cell adhesion, in Human Umbilical Vein Endothelial Cells, U937 Cells (PMID 29244817)
- [Ferrosoferric Oxide binds to titanium dioxide] which results in increased positive regulation of I-kappaB kinase/NF-kappaB signaling, in Hepatocytes, Cell Line, Tumor (PMID 30098274)
- [Ferrosoferric Oxide binds to titanium dioxide] which results in decreased positive regulation of mitochondrial membrane potential, in Hepatocytes, Cell Line, Tumor (PMID 30098274)
- titanium dioxide results in decreased positive regulation of mitochondrial membrane potential, in Hepatocytes, Cell Line, Tumor (PMID 30098274)
- [Ferrosoferric Oxide binds to titanium dioxide] which results in increased positive regulation of p38MAPK cascade, in Hepatocytes, Cell Line, Tumor (PMID 30098274)
- titanium dioxide results in increased positive regulation of p38MAPK cascade, in Hepatocytes, Cell Line, Tumor (PMID 30098274)
- Acetylcysteine inhibits the reaction [titanium dioxide results in increased positive regulation of reactive oxygen species biosynthetic process], in Kidney Tubules, Proximal, Epithelial Cells, Cell Line (PMID 25406100)
- [Ferrosoferric Oxide binds to titanium dioxide] which results in increased positive regulation of reactive oxygen species biosynthetic process, in Hepatocytes, Cell Line, Tumor (PMID 30098274)
- [Silver Compounds binds to [Nitrogen binds to titanium dioxide]] which results in increased positive regulation of reactive oxygen species biosynthetic process, in Keratinocytes, Cell Line (PMID 30711708)
- [Silver Compounds binds to [Nitrogen binds to titanium dioxide]] which results in increased positive regulation of reactive oxygen species biosynthetic process, in A549 Cells (PMID 30711708)
- [Silver Compounds binds to titanium dioxide] which results in increased positive regulation of reactive oxygen species biosynthetic process, in Keratinocytes, Cell Line (PMID 30711708)
- [Silver Compounds binds to titanium dioxide] which results in increased positive regulation of reactive oxygen species biosynthetic process, in A549 Cells (PMID 30711708)
- titanium dioxide results in increased positive regulation of reactive oxygen species biosynthetic process, in Kidney Tubules, Proximal, Epithelial Cells, Cell Line (PMID 25406100)
- titanium dioxide results in increased positive regulation of reactive oxygen species biosynthetic process, in Hepatocytes, Cell Line, Tumor (PMID 30098274)
- titanium dioxide results in increased positive regulation of reactive oxygen species biosynthetic process, in Neural Stem Cells, Cell Line, Tumor (PMID 31927068)
- titanium dioxide results in increased positive regulation of reactive oxygen species biosynthetic process, in HCT116 Cells (PMID 35973603)
- titanium dioxide results in increased positive regulation of reactive oxygen species biosynthetic process, in Colon, Epithelial Cells, Cell Line (PMID 39213753)
- [Ferrosoferric Oxide binds to titanium dioxide] which results in increased positive regulation of release of cytochrome c from mitochondria, in Hepatocytes, Cell Line, Tumor (PMID 30098274)
- titanium dioxide results in increased positive regulation of release of cytochrome c from mitochondria, in Hepatocytes, Cell Line, Tumor (PMID 30098274)
- titanium dioxide results in increased positive regulation of response to endoplasmic reticulum stress, in HCT116 Cells, HT29 Cells, Colon, Cell Line (PMID 39461655)
- titanium dioxide promotes the reaction [Nitroglycerin inhibits the reaction [Potassium Chloride results in increased positive regulation of vasoconstriction]], in Subcutaneous Tissue, Arteries (PMID 30033381)
- titanium dioxide promotes the reaction [sarafotoxins s6 results in increased positive regulation of vasoconstriction], in Subcutaneous Tissue, Arteries (PMID 30033381)
- titanium dioxide promotes the reaction [Serotonin results in increased positive regulation of vasoconstriction], in Subcutaneous Tissue, Arteries (PMID 30033381)
- Acetylcysteine inhibits the reaction [titanium dioxide results in increased reactive oxygen species biosynthetic process], in Molar, Periodontal Ligament, Cells, Cultured, Intracellular Space (PMID 31068539)
- titanium dioxide inhibits the reaction [[lead nitrate results in increased abundance of Lead] which results in increased reactive oxygen species biosynthetic process], in A549 Cells (PMID 30738203)
- titanium dioxide results in increased reactive oxygen species biosynthetic process, in Blood Cells (PMID 27225715)
- titanium dioxide results in increased reactive oxygen species biosynthetic process, in Human Umbilical Vein Endothelial Cells (PMID 30626778)
- titanium dioxide results in increased reactive oxygen species biosynthetic process, in Molar, Periodontal Ligament, Cells, Cultured, Intracellular Space (PMID 31068539)
- titanium dioxide affects reactive oxygen species metabolic process, in A549 Cells (PMID 33766574)
- titanium dioxide affects reactive oxygen species metabolic process, in HeLa Cells (PMID 33766574)
- [titanium dioxide affects reactive oxygen species metabolic process] which results in increased abundance of Reactive Oxygen Species, in A549 Cells (PMID 33766574)
- [titanium dioxide affects reactive oxygen species metabolic process] which results in increased abundance of Reactive Oxygen Species, in HeLa Cells (PMID 33766574)
- valspodar promotes the reaction [[titanium dioxide affects reactive oxygen species metabolic process] which results in increased abundance of Reactive Oxygen Species], in A549 Cells (PMID 33766574)
- valspodar promotes the reaction [[titanium dioxide affects reactive oxygen species metabolic process] which results in increased abundance of Reactive Oxygen Species], in HeLa Cells (PMID 33766574)
- verlukast promotes the reaction [[titanium dioxide affects reactive oxygen species metabolic process] which results in increased abundance of Reactive Oxygen Species], in A549 Cells (PMID 33766574)
- verlukast promotes the reaction [[titanium dioxide affects reactive oxygen species metabolic process] which results in increased abundance of Reactive Oxygen Species], in HeLa Cells (PMID 33766574)
- titanium dioxide affects regulation of cell shape, in Pulmonary Alveoli, Epithelial Cells, Cell Line (PMID 23906720)
- titanium dioxide results in increased regulation of endoplasmic reticulum unfolded protein response, in HCT116 Cells, HT29 Cells, Colon, Cell Line (PMID 39461655)
- titanium dioxide affects regulation of mitochondrial membrane potential, in Trophoblasts, Cell Line (PMID 30273564)
- titanium dioxide inhibits the reaction [[lead nitrate results in increased abundance of Lead] which affects regulation of mitochondrial membrane potential], in A549 Cells, Mitochondrial Membranes (PMID 30738203)
- titanium dioxide affects regulation of neutrophil degranulation, in Neutrophils (PMID 23726862)
- titanium dioxide results in increased regulation of response to DNA damage stimulus, in HCT116 Cells (PMID 35973603)
- tempol inhibits the reaction [[titanium dioxide affects superoxide anion generation] which results in increased abundance of Superoxides], in A549 Cells, Cell Nucleus (PMID 33064449)
- titanium dioxide affects superoxide anion generation, in A549 Cells, Cell Nucleus (PMID 33064449)
- [titanium dioxide affects superoxide anion generation] which results in increased abundance of Superoxides, in A549 Cells, Cell Nucleus (PMID 33064449)
- titanium dioxide results in increased superoxide anion generation, in Epithelial Cells (PMID 19783790)
- titanium dioxide results in increased superoxide anion generation, in Lung, Cell Line, Tumor (PMID 19783790)
- titanium dioxide inhibits the reaction [[lead nitrate results in increased abundance of Lead] which results in decreased superoxide dismutase activity], in A549 Cells (PMID 30738203)
